Biosynthesis of Mollicellin Z , Mollicellin Z1 in Ovatospora sp. SCSIO SY280D

Organism: Ovatospora sp. SCSIO SY280D (NCBI taxon 2911399)
Biosynthetic class: PKS, Type I (ketide length 4)
Locus: OQ626729.1, positions 6586-26493. Evidence linking the locus to the compound: Heterologous expression [doi:10.1021/acs.jnatprod.3c00609]
Annotation: completeness complete, quality high, entry pending.

Compounds
- Mollicellin Z : C21H22O6, 370.1416 Da; class Alkylresorcinol/phloroglucinol polyketide, Hemiterpenoid; moieties Depsidone ; SMILES O=C1OC2=C(C(C)=C(C/C=C(C)/C)C(O)=C2[H])OC3=C(CO)C(O)=CC(C)=C31; structure evidence: NMR [doi:10.1021/acs.jnatprod.3c00609]
- Mollicellin Z1: C22H24O6, 384.1573 Da; class Alkylresorcinol/phloroglucinol polyketide, Hemiterpenoid; moieties Depsidone; SMILES O=C1OC2=C(C(C)=C(C/C=C(C)/C)C(O)=C2C)OC3=C(CO)C(O)=CC(C)=C31; structure evidence: NMR [doi:10.1021/acs.jnatprod.3c00609]

Genes, in cluster order
- WNZ75136.1: MollA
- WNZ75137.1: MollB. predicted role: biosynthetic, additional
- WNZ75138.1: MollC
- WNZ75139.1: MollD. predicted role: biosynthetic, additional; domains p450
- WNZ75135.1: MollE. predicted role: biosynthetic; domain order SAT - PKS_KS(Iterative-KS) - PKS_AT - PKS_DH2 - PP-binding - PP-binding - cMT
- WNZ75140.1: MollF. predicted role: biosynthetic; domains dmat

References: doi:10.1021/acs.jnatprod.3c00609